Type: complex
Organism: Homo sapiens

Curated causal relations that act on it:
1. GNPTAB (N-acetylglucosamine-1-phosphotransferase subunits alpha/beta) is a component of [this complex].
  Evidence (PMID 26385638; Homo sapiens): The multimeric GlcNAc-1-phosphotransferase complex catalyzes the formation of mannose 6-phosphate recognition marker on lysosomal enzymes required for receptor-mediated targeting to lysosomes. GNPTAB and GNPTG encode the α/β-subunit precursor membrane proteins and the soluble γ-subunits, respectively.
2. GNPTG (N-acetylglucosamine-1-phosphotransferase subunit gamma) is a component of [this complex].
  Evidence (PMID 26385638; Homo sapiens): The multimeric GlcNAc-1-phosphotransferase complex catalyzes the formation of mannose 6-phosphate recognition marker on lysosomal enzymes required for receptor-mediated targeting to lysosomes. GNPTAB and GNPTG encode the α/β-subunit precursor membrane proteins and the soluble γ-subunits, respectively.

Regulated entity: N-acetylglucosamine-1-phosphotransferase complex
Identifier: SIGNOR-C730
Members: GNPTAB, GNPTG